GPCR NPFFR2 activation by neuropeptide NPFF. (Human)
Organism: Homo sapiens
Type: Gene Ontology causal activity model
Gene products: GNAQ, NPFF, NPFFR2

Activities in causal order:
1. neuropeptide activity, enabled by NPFF [direct assay: PMID 11024015]
   input: NPFFR2 [PMID 11024015]
   occurs in: extracellular region [GO_REF:0000033]
   part of: neuropeptide signaling pathway [PMID 11024015]
   directly positively regulates (+) step 2 (NPFFR2 neuropeptide receptor activity) [direct assay: PMID 11024015]

2. neuropeptide receptor activity, enabled by NPFFR2 [direct assay: PMID 11024015]
   input: GNAQ [PMID 11024015]
   occurs in: plasma membrane [PMID 11024015]
   part of: neuropeptide signaling pathway [PMID 11024015]
   directly positively regulates (+) step 3 (GNAQ G protein activity) [direct assay: PMID 11024015]

3. G protein activity, enabled by GNAQ [direct assay: PMID 11024015]
   occurs in: cytoplasm [GO_REF:0000033]
   part of: neuropeptide signaling pathway [PMID 11024015]